MtlR regulon
Lactobacillus plantarum WCFS1, RegPrecise 3

Biological process: Mannitol utilization
Effector: HPr, phosphocarrier protein; MtlA, mannitol-specific enzyme IICB PTS component
Regulator family: BglG
Regulator locus tag: lp_0231
Regulog: MtlR - Lactobacillaceae
Regulator type: Transcription factor
Regulation mode: activator
Size: 4 genes in 1 operons
Method: comparative genomics reconstruction; positions are relative to the first gene's start codon

Regulated operons:
- mtlA-mtlR-mtlF-mtlD. Site: TGTGGCACAGTTTCCTGTGCCACG at -104 (score 6.7). Genes: mtlA (lp_0230): PTS system, mannitol-specific IIB component (EC 2.7.1.69) / PTS system, mannitol-specific IIC component (EC 2.7.1.69); mtlR (lp_0231): Mannitol utilization transcription activator MtlR, BglG family; mtlF (lp_0232): PTS system, mannitol-specific IIA component (EC 2.7.1.69); mtlD (lp_0233): Mannitol-1-phosphate 5-dehydrogenase (EC 1.1.1.17).
